Olfr862 (MGI:MGI:3030696)
GO-CAM causal activity model. Organism: Mus musculus.

Annotated activities:
- Or7e170 acts causally upstream of or within G protein-coupled receptor signaling pathway [sequence alignment: PMID 14611657]
- Or7e170 acts causally upstream of or within sensory perception of smell [sequence alignment: PMID 14611657]
- Or7e170 has olfactory receptor activity [sequence alignment: PMID 14611657]
Other statements:
- Or7e170 (located in membrane) [sequence alignment: PMID 14611657]